Curated chemical-gene interactions, Comparative Toxicogenomics Database
Organism: Dreissena polymorpha

The compound results in decreased expression of mRNA:
- ABCB1, AHR, CAT (PMID 21872554)

The compound results in increased expression of mRNA:
- CAT (PMID 21872554)

Compound: Ibuprofen (MeSH D007052)
